17alpha,20alpha-Dihydroxypregn-4-en-3-one (cpd02750) in ModelSEED biochemistry

formula C21H32O3, charge 0, mass 332.0; SMILES C[C@H](O)[C@@]1(O)CC[C@H]2[C@@H]3CC=C4CC(=O)CC[C@]4(C)[C@H]3CC[C@@]21C; InChIKey VZRRUAWMTKUUIZ-HNXXTFFGSA-N

Synonyms: (17R,20S)-17,20-dihydroxypregn-4-en-3-one; (20S)-17,20-dihydroxypregn-4-en-3-one; 17-alpha,20-alpha-dihydroxypregn-4-en-3-one

KEGG C04518; MetaCyc 17-ALPHA20-ALPHA-DIHYDROXYPREGN-4-EN-3-; ChEBI 16418

Consumed in:
- NAD + 17alpha,20alpha-Dihydroxypregn-4-en-3-one <=> NADH + H+ + 17alpha-Hydroxyprogesterone (rxn02383, EC 1.1.1.149)
- NADP + 17alpha,20alpha-Dihydroxypregn-4-en-3-one <=> NADPH + H+ + 17alpha-Hydroxyprogesterone (rxn02384, EC 1.1.1.149)
- 17alpha,20alpha-Dihydroxypregn-4-en-3-one + NAD-P-OR-NOP <=> H+ + 17alpha-Hydroxyprogesterone + NADH-P-OR-NOP (rxn16858, EC 1.1.1.149)